Pathway: L-methionine biosynthesis via salvage pathway
Organism: Salmonella dublin (strain CT_02021853)

Class: Amino-acid biosynthesis

Sub-pathway: S-methyl-5-thio-alpha-D-ribose 1-phosphate from S-methyl-5'-thioadenosine (hydrolase route)
Step 1 of 2: 5'-methylthioadenosine/S-adenosylhomocysteine nucleosidase, gene mtnN (SeD_A0227), UniProt B5FJ06, EC 3.2.2.9
  S-adenosyl-L-homocysteine + H2O = S-(5-deoxy-D-ribos-5-yl)-L-homocysteine + adenine [RHEA:17805]
  S-methyl-5'-thioadenosine + H2O = 5-(methylsulfanyl)-D-ribose + adenine [RHEA:13617]
  5'-deoxyadenosine + H2O => 5-deoxy-D-ribose + adenine [RHEA:29859]
  Evidence for the pathway: by sequence model
